PKR pathway
Translation-Targeted Therapeutics for Viral Diseases. Joe B. Harford. Gene Expr. 1995;4(6):357-367. PMC6134364, FIG. 5

The PKR pathway. Double-stranded RNA (dsRNA) resulting from a viral infection triggers interferon production. Interferon is a transciptional inducer of a number of genes including the protein kinase, RNA activated (PKR). The viral dsRNA also activates PKR through its two RNA binding motifs. Active PKR catalyzes phosphorylation of eIF-2 at serine 51 of its α subunit. The phosphorylated eIF-2 forms a complex with eIF-2B, the guanine nucleotide exchange factor, and the trapped eIF-2B is inactive. Failure to exchange bound GDP for GTP prevents eIF-2 from participating in translation initiation, resulting in a global inhibition of protein synthesis. If this pathway is effective, the infected host cell would perish, but viral replication and spread to other host cells would be aborted. Various viruses possess countermeasures to prevent either PKR activation or the phosphorylation of eIF-2.

Possible Homo sapiens genes, matched automatically to the figure's text: IFNA2, ELF2, IFNA14, IFNA5, IFNA13, IFNA4, IFNA1, IFNW1, IFNA7, IFNA10, IFNA16, IFNB1, IFNA6, IFNA8, IFNA21, EIF2AK2, IFNA17, IFNK
